Tox3: innate immunity interactions
Curated in InnateDB. Organism: Mus musculus.

Tox3 interacts with Asb15 (physical association). pull down, PMID 20211142